Pathway: nitric oxide reduction
Organism: Aliivibrio fischeri (strain ATCC 700601 / ES114) (Vibrio fischeri)

Class: Nitrogen metabolism

Member: Anaerobic nitric oxide reductase transcription regulator NorR, gene norR (VF_1783), UniProt Q5E3W8
  Function: Required for the expression of anaerobic nitric oxide (NO) reductase, acts as a transcriptional activator for at least the norVW operon. Activation also requires sigma-54.
  Evidence for the pathway: by sequence model
Member: Anaerobic nitric oxide reductase flavorubredoxin, gene norV (VF_1782), UniProt Q5E3W9
  Cofactors: Fe cation, FMN
  Location: Cytoplasm
  Function: Anaerobic nitric oxide reductase; uses NADH to detoxify nitric oxide (NO), protecting several 4Fe-4S NO-sensitive enzymes. Has at least 2 reductase partners, only one of which (NorW, flavorubredoxin reductase) has been identified. NO probably binds to the di-iron center; electrons enter from the NorW at rubredoxin and are transferred sequentially to the FMN center and the di-iron center. Also able to function as an aerobic oxygen reductase.
  Evidence for the pathway: by sequence model
Member: Nitric oxide reductase FlRd-NAD(+) reductase, gene norW (VF_1781), UniProt Q5E3X0, EC 1.18.1.-
  2 reduced [nitric oxide reductase rubredoxin domain] + NAD(+) + H(+) = 2 oxidized [nitric oxide reductase rubredoxin domain] + NADH [RHEA:42960]
  Cofactors: FAD
  Location: Cytoplasm
  Evidence for the pathway: by sequence model
